SELENOM (Homo sapiens): relations recorded in Comparative Toxicogenomics Database
Gene-to-gene relations here were derived automatically, often by joining two papers through a shared chemical. They need not mean that one gene acts on the other.

SELENOM has its expression controlled by NOG [PMID 27188386]; TGFB1 [PMID 30165855].
SELENOM is affected by 17beta-estradiol [PMID 20106945, 23019147, 30165855]; Arsenic [PMID 21291286]; Resveratrol [PMID 23557933]; acetylsalicylic acid [PMID 11906190]; aflatoxin B1 [PMID 27153756]; bis(2-chloroethyl) sulfide [PMID 25102026]; bisphenol A [PMID 33376534]; butanal [PMID 26079696]; cyclosporin A [PMID 19770486, 20106945]; cytarabine [PMID 21198554]; dorsomorphin [PMID 27188386]; doxorubicin [PMID 29803840]; entinostat [PMID 27188386]; ivermectin [PMID 32959892]; mercury dibromide [PMID 26272509, 27188386]; methylarsonous acid [PMID 24625837]; phenylmercury acetate [PMID 26272509, 27188386]; potassium chromate [PMID 22714537]; sulforaphane [PMID 31838189]; temozolomide [PMID 31758290]; trichostatin A [PMID 26272509, 27188386]; tunicamycin [PMID 22378314]; valproic acid [PMID 15901671, 23179753, 25064622, 25979313, 27188386, 28001369].